Kdr (MGI:MGI:96683)
GO-CAM causal activity model. Organism: Mus musculus.

Annotated activities:
- Kdr has growth factor binding [physical interaction: PMID 7681362]
- Kdr has growth factor binding; input Vegfa; input Vegfa; occurs in decidua [physical interaction: PMID 10705382]
- Kdr has growth factor binding; input Vegfa; occurs in placenta [physical interaction: PMID 10705382]
- Kdr acts causally upstream of or within positive regulation of mesenchymal cell proliferation (occurs in left lung mesenchyme) [mutant phenotype: PMID 16375885]
- Kdr acts causally upstream of or within hemopoiesis (results in development of blood island) [mutant phenotype: PMID 15644447]
- Kdr acts causally upstream of or within cell maturation (occurs in lung; results in maturation of pulmonary alveolar epithelial cell) [mutant phenotype: PMID 12053176]
- Kdr acts causally upstream of or within branching morphogenesis of an epithelial tube [mutant phenotype: PMID 16375885]
- Kdr acts causally upstream of or within cell fate commitment [mutant phenotype: PMID 12569129]
- Kdr acts causally upstream of or within calcium ion homeostasis [direct assay: PMID 8356051]
- Kdr acts causally upstream of or within positive regulation of mesenchymal cell proliferation (occurs in right lung mesenchyme) [mutant phenotype: PMID 16375885]
- Kdr acts causally upstream of or within vasculogenesis (occurs in arterial system; results in acquisition of features of blood vessel endothelial cell) [mutant phenotype: PMID 15644447]
- Kdr acts causally upstream of or within positive regulation of epithelial cell proliferation (occurs in left lung epithelium) [mutant phenotype: PMID 16375885]
- Kdr acts causally upstream of or within regulation of hematopoietic progenitor cell differentiation [mutant phenotype: PMID 18772315]
- Kdr acts causally upstream of or within positive regulation of mitochondrial fission [sequence orthology: GO_REF:0000008]
- Kdr acts causally upstream of or within post-embryonic camera-type eye morphogenesis [genetic interaction: PMID 22426483]
- Kdr acts causally upstream of or within regulation of bone development [mutant phenotype: PMID 22886301]
- Kdr acts causally upstream of or within lung alveolus development (results in development of lung) [mutant phenotype: PMID 12053176]
- Kdr acts causally upstream of or within positive regulation of mitochondrial depolarization [sequence orthology: GO_REF:0000008]
- Kdr acts causally upstream of or within cell migration (occurs in embryo; results in movement of early embryonic cell (metazoa)) [genetic interaction: PMID 15601856]
- Kdr acts causally upstream of or within ovarian follicle development (results in development of ovary primordial follicle) [mutant phenotype: PMID 17050862]
- Kdr acts causally upstream of or within surfactant homeostasis [mutant phenotype: PMID 12053176]
- Kdr acts causally upstream of or within positive regulation of macroautophagy [sequence orthology: GO_REF:0000008]
- Kdr acts causally upstream of or within vasculogenesis (occurs in venous system; results in acquisition of features of blood vessel endothelial cell) [mutant phenotype: PMID 15644447]
- Kdr acts causally upstream of or within positive regulation of epithelial cell proliferation (occurs in right lung epithelium) [mutant phenotype: PMID 16375885]
- Kdr acts causally upstream of or within lymph vessel development (results in development of lymphatic vessel) [genetic interaction: PMID 20439428]
- Kdr acts causally upstream of or within lung development [mutant phenotype: PMID 16375885]
- Kdr acts causally upstream of or within vascular endothelial growth factor receptor signaling pathway [direct assay: PMID 8356051]
- Kdr acts causally upstream of or within endothelial cell differentiation [mutant phenotype: PMID 18772315]
- Kdr has protein binding; input Tmem204 [physical interaction: PMID 20439428]
- Kdr has protein binding; input Pdcl3 [physical interaction: PMID 23792958]
- Kdr has protein binding; input Plxna1 [physical interaction: PMID 14977921]
- Kdr has protein binding; input Vstm4 [physical interaction: PMID 25698653]
- Kdr has vascular endothelial growth factor receptor activity [direct assay: PMID 8356051]
Other statements:
- Kdr (located in cell periphery) [direct assay: PMID 16099728]
- Kdr (located in cytoplasm (part of bone marrow cell)) [direct assay: PMID 22886301]
- Kdr (located in external side of plasma membrane) [direct assay: PMID 16455951]
- Kdr (located in nucleus (part of bone marrow cell)) [direct assay: PMID 22886301]